Text mining of the figure suggests these Homo sapiens genes: MAL, GLS, FH, DES

Caption: Central Metabolism probed by hyperpolarized 13C enriched precursors. Metabolites in red have been 13C hyperpolarized at one or more atoms, and those in italics have been observed as products of hyperpolarized substrates via different pathways. These include glucose (Glc) oxidation to pyruvate (Pyr) via glycolysis, subsequent pyruvate metabolism via the Krebs cycle and lactic fermentation, anaplerosis via pyruvate carboxylation to oxaloacetate (OAA), and glucose metabolism via the pentose phosphate pathway from glucose-6-phosphate (G6P), 6-phosphogluconate (6PG) to ribulose-5-phosphate (Ru5P). Also shown are anaplerosis via glutaminolysis or Gln conversion to Glu and then to α-ketoglutarate (αKG) for entry into the Krebs cycle and ethanol oxidation to acetate via alcohol dehydrogenase (ADH) and aldehyde dehydrogenase (ALDH). DHAP: dihydroxyacetone phosphate; GAP: glyceraldehyde-3-phosphate; 3PGA: 3-phosphoglycerate; PEP: phosphoenolpyruvate; Lac: lactate, Succ succinate; DES: diethylsuccinate; fum: fumarate; mal: malate; HK: hexokinase; LDH: lactate dehydrogenase; ALT: alanine pyruvate aminotransferase; PDH: pyruvate dehydrogenase; SDH: succinate dehydrogenase; FH: fumarate hydratase; MDH: malate dehydrogenase; AST: aspartate/oxalacetate aminotransferase; PC: pyruvate carboxylase; GLS glutaminase.
Paper: Applications of NMR spectroscopy to systems biochemistry. Teresa W.-M. Fan, et al. Prog Nucl Magn Reson Spectrosc. ;92-93:18-53. PMC4850081, F23
Pathway figure: Central Metabolism probed by hyperpolarized 13C enriched precursors
